Simplified schematic diagram showing synergistic and antagonistic interactions between the ABA signaling pathway and other hormonal signaling pathways during abiotic and biotic stress
Integration of Abscisic Acid Signaling with Other Signaling Pathways in Plant Stress Responses and Development. Manu Kumar, et al. Plants (Basel). 2019 Dec;8(12):592. PMC6963649, Figure 2

A simplified schematic diagram showing synergistic and antagonistic interactions between the ABA signaling pathway and other hormonal signaling pathways during abiotic and biotic stress.

Possible Homo sapiens genes, matched automatically to the figure's text: ERF, MYC, MYB
